Rubidium
Mus musculus, Comparative Toxicogenomics Database, MeSH D012413

Rubidium affects the activity of protein:
- Kcnma1 (PMID 16636204)

Interactions in context:
- [KCNJ11 protein binds to ABCC8 protein] which results in increased export of Rubidium (PMID 28842488)
- [KCNJ11 protein binds to ABCC9 protein] which results in increased export of Rubidium (PMID 28842488)
- TRPC6 protein results in increased transport of Rubidium (PMID 11179201)

Effects on cell and tissue processes:
- [14,15-epoxy-5,8,11-eicosatrienoic acid results in decreased inorganic cation transmembrane transport] which results in decreased uptake of Rubidium, in Kidney, Epithelial Cells, Cell Line (PMID 12582005)
- 1-aminobenzotriazole inhibits the reaction [[Nitroprusside results in decreased inorganic cation transmembrane transport] which results in decreased uptake of Rubidium], in Kidney, Epithelial Cells, Cell Line (PMID 12582005)
- 1-aminobenzotriazole inhibits the reaction [[S-Nitroso-N-Acetylpenicillamine results in decreased inorganic cation transmembrane transport] which results in decreased uptake of Rubidium], in Kidney, Epithelial Cells, Cell Line (PMID 12582005)
- [20-hydroxy-5,8,11,14-eicosatetraenoic acid results in decreased inorganic cation transmembrane transport] which results in decreased uptake of Rubidium, in Kidney, Epithelial Cells, Cell Line (PMID 12582005)
- [7-nitroindazole results in increased inorganic cation transmembrane transport] which results in increased uptake of Rubidium, in Kidney, Epithelial Cells, Cell Line (PMID 12582005)
- [Bumetanide results in decreased inorganic cation transmembrane transport] which results in decreased uptake of Rubidium, in Kidney, Epithelial Cells, Cell Line (PMID 12582005)
- Ketoconazole inhibits the reaction [[S-Nitroso-N-Acetylpenicillamine results in decreased inorganic cation transmembrane transport] which results in decreased uptake of Rubidium], in Kidney, Epithelial Cells, Cell Line (PMID 12582005)
- Nitric Oxide deficiency inhibits the reaction [[Nitroprusside results in decreased inorganic cation transmembrane transport] which results in decreased uptake of Rubidium], in Kidney, Epithelial Cells, Cell Line (PMID 12582005)
- Nitric Oxide deficiency inhibits the reaction [[S-Nitroso-N-Acetylpenicillamine results in decreased inorganic cation transmembrane transport] which results in decreased uptake of Rubidium], in Kidney, Epithelial Cells, Cell Line (PMID 12582005)
- [Nitroprusside results in decreased inorganic cation transmembrane transport] which results in decreased uptake of Rubidium, in Kidney, Epithelial Cells, Cell Line (PMID 12582005)
- [S-Nitroso-N-Acetylpenicillamine results in decreased inorganic cation transmembrane transport] which results in decreased uptake of Rubidium, in Kidney, Epithelial Cells, Cell Line (PMID 12582005)
- KCNJ11 protein mutant form promotes the reaction [[Diazoxide results in increased positive regulation of inward rectifier potassium channel activity] which results in increased export of Rubidium], in COS Cells (PMID 28842488)
- KCNJ11 protein mutant form promotes the reaction [[Pinacidil results in increased positive regulation of inward rectifier potassium channel activity] which results in increased export of Rubidium], in COS Cells (PMID 28842488)
- [KCNJ11 protein mutant form results in increased positive regulation of inward rectifier potassium channel activity] which results in increased export of Rubidium, in COS Cells (PMID 28842488)
